EC 2.4.2.14: amidophosphoribosyltransferase (BRENDA) (part 1 of 3)
Reaction: 5-phospho-beta-D-ribosylamine + diphosphate + L-glutamate = L-glutamine + 5-phospho-alpha-D-ribose 1-diphosphate + H2O
Class: Transferases > Glycosyltransferases > Pentosyltransferases
Synonyms: 5'-phosphoribosylpyrophosphate amidotransferase, 5-phosphoribosyl-1-pyrophosphate amidotransferase, 5-phosphoribosylpyrophosphate amidotransferase, 5-phosphororibosyl-1-pyrophosphate amidotransferase, ADE4, alpha-5-phosphoribosyl-1-pyrophosphate amidotransferase, amido phosphoribosyltransferase, amidotransferase, phosphoribosyl pyrophosphate, APRT, ATASE, AtGPRT, Gln phosphoribosylpyrophosphate amidotransferase, glutamine 5-phosphoribosylpyrophosphate amidotransferase, glutamine phosphoribosyl pyrophosphate amidotransferase, glutamine phosphoribosylpyrophosphate amidotransferase, glutamine ribosylpyrophosphate 5-phosphate amidotransferase, GPAT, GPATase, GPRAT, phosphoribose pyrophosphate amidotransferase, phosphoribosyl amidotransferase, phosphoribosyl pyrophosphate amidotransferase, phosphoribosylamidotransferase, phosphoribosyldiphosphate 5-amidotransferase, phosphoribosylpyrophosphate glutamyl amidotransferase, PPAT, PRAT, PurF
BRENDA pathways: glutamate and glutamine metabolism; purine metabolism
KEGG pathways: Alanine, aspartate and glutamate metabolism; Biosynthesis of secondary metabolites; Purine metabolism
MetaCyc pathways: 5-aminoimidazole ribonucleotide biosynthesis I; 5-aminoimidazole ribonucleotide biosynthesis II; L-asparagine biosynthesis III (tRNA-dependent); L-citrulline biosynthesis; L-glutamate biosynthesis I; L-glutamine degradation I; ammonia assimilation cycle III; glutaminyl-tRNAgln biosynthesis via transamidation; superpathway of 5-aminoimidazole ribonucleotide biosynthesis

Protein:
- Rattus norvegicus, Columba livia, Bacillus subtilis, Homo sapiens, Cricetulus griseus, Escherichia coli, Mus musculus, Gallus gallus, Glycine max, Bos taurus, Aquifex aeolicus, Eremothecium gossypii, Salmonella enterica [Caskey 1964, Hartman 1958, Wong 1981, Wong 1979, Tsuda 1979, Wood 1973, Bernlohr 1981, Holmes 1981, Zalkin 1983, Itoh 1976, Holmes 1973, King 1978, Onate 1989, Itoh 1979, Zhou 1993, Taha 1993, Zhou 1994, Kim 1995, Kim 1996, Schoettle 1997, Muchmore 1998, Kian 1999, Bera 2000, Yamaoka 2001, Jimenez 2005]
- further papers [Browne 2006]
- Salmonella enterica strain DM1936, lacking purF gene product, purF2085; no activity in Salmonella sp. [Koenigsknecht 2007]
- brine shrimp, activity increases 7fold during early larval development in 2 d old Artemia; Artemia sp. [Liras 1990]
- cultivar Great Northern; Phaseolus vulgaris [Coleto 2016]
- lacking purF gene product, purF77::TN10; no activity in Escherichia coli, no activity in Escherichia coli DM1293 [Koenigsknecht 2007]
- pigeon; Columba livia [Caskey 1964]
- soybean, Merr. cv. Williams; Glycine max [Reynoldds 1984]
- strains K-12 or B-96, purine requiring strain; Escherichia coli [Messenger 1979]
- wild type strain 972h- and mutant strain ade 2h- devoid of adenylosuccinate synthase; Schizosaccharomyces pombe [Nagy 1974]
- ASE1 (Q9SI61), ASE2 (Q9STG9), ASE3 (Q9T0J5) (ASE1 (Q9SI61): isoform AtGPRAT1; ASE2 (Q9STG9): isoform AtGPRAT2, At4g34740; ASE3 (Q9T0J5): isoform AtGPRAT3); Arabidopsis thaliana [Walsh 2007]
- ASE2 (Q9STG9); Arabidopsis thaliana [Cao 2020]
- PPAT (Q06203); Homo sapiens [Batool 2013, Goswami 2015, Bibi 2019]
- Prat-1 (F2XMV3); Paraphaeosphaeria minitans, Paraphaeosphaeria minitans ZS-1 [Qin 2011]
- purF (P00497); Bacillus subtilis [Chen 1997]
- purF (P0AG16); Escherichia coli K-12, Escherichia coli [Patrick 2008, Wang 2009]

Reaction and mechanism:
- 5-phospho-beta-D-ribosylamine + diphosphate + L-glutamate = L-glutamine + 5-phospho-alpha-D-ribose 1-diphosphate + H2O (binding of 5-phospho-alpha-D-ribose 1-diphosphate activates the enzyme by a structural change that lowers the Km for glutamine 100fold and couples glutamine hydrolysis to synthesis of 5-phospho-beta-D-ribosylamine); Escherichia coli [Kim 1996]
- 5-phospho-beta-D-ribosylamine + diphosphate + L-glutamate = L-glutamine + 5-phospho-alpha-D-ribose 1-diphosphate + H2O (mechanism of glutamine amide transfer); Bacillus subtilis, Escherichia coli [Zalkin 1983]

Natural substrates and products:
- 5-phospho-beta-D-ribosylamine + diphosphate + L-glutamate -> L-glutamine + 5-phospho-alpha-D-ribose 1-diphosphate + H2O; Homo sapiens [Batool 2013, Goswami 2015, Bibi 2019]
- L-glutamine + 5-phospho-alpha-D-ribose 1-diphosphate + H2O -> 5-phospho-beta-D-ribosylamine + diphosphate + L-glutamate; Escherichia coli K-12, Arabidopsis thaliana, Phaseolus vulgaris [Patrick 2008, Walsh 2007, Coleto 2016, Cao 2020]
- L-glutamine + 5-phospho-alpha-D-ribose 1-diphosphate + H2O -> 5-phospho-beta-D-ribosylamine + diphosphate + L-glutamate (first step of de novo purine biosynthesis); Arabidopsis thaliana [Walsh 2007]
- L-glutamine + 5-phospho-alpha-D-ribose 1-diphosphate + H2O -> 5-phospho-beta-D-ribosylamine + diphosphate + L-glutamate (in Salmonella enterica, the biosynthetic pathways for the generation of purines and the essential cofactor thiamine pyrophosphate branch after sharing five enzymatic steps. Phosphoribosyl amine is the first intermediate in the common portion of the pathway and is generated from phosphoribosylpyrophosphate and glutamine by the PurF enzyme (phosphoribosylpyrophosphate amidotransferase). Tryptophan biosynthetic enzyme complex anthranilate synthase-phosphoribosyltransferase, composed of the TrpD and TrpE proteins, is essential for phosphoribosyl amine formation in strains lacking both yjgF and purF); Salmonella enterica [Browne 2006]
- L-glutamine + 5-phospho-alpha-D-ribose 1-diphosphate + H2O -> L-glutamate + 5-phospho-beta-D-ribosylamine + diphosphate; Rattus norvegicus [Holmes 1981]
- L-glutamine + 5-phospho-alpha-D-ribose 1-diphosphate + H2O -> L-glutamate + 5-phospho-beta-D-ribosylamine + diphosphate (enzyme of purine biosynthetic pathway, regulatory enzyme in the flow of recently fixed nitrogen from initial assimilation into amino acids via purine biosynthesis); Glycine max [Reynoldds 1984]
- L-glutamine + 5-phospho-alpha-D-ribose 1-diphosphate + H2O -> L-glutamate + 5-phospho-beta-D-ribosylamine + diphosphate (first reaction in de-novo pathway of purine biosynthesis); Escherichia coli, Bacillus subtilis, Cricetulus griseus, Mus musculus, Homo sapiens, Columba livia [Messenger 1979, Wong 1981, Holmes 1981]
- L-glutamine + 5-phospho-alpha-D-ribose 1-diphosphate + H2O -> L-glutamate + 5-phospho-beta-D-ribosylamine + diphosphate (rate-limiting enzyme of purine biosynthesis); Rattus norvegicus [Tsuda 1979]
- L-glutamine + 5-phospho-alpha-D-ribose 1-diphosphate + H2O -> L-glutamate + 5-phospho-beta-D-ribosylamine + diphosphate (regulating enzyme of purine biosynthesis); Homo sapiens [Holmes 1973]

Substrates and products:
- GPATase-thioester-5'-phosphoribosylpyrophosphate complex model demonstrates the ammonia transfer between the active sites of GPATase in its active conformation. The ammonia channel in GPATase is a transient structural element, a pipe through which ammonia travels in the absence of an external driving potential. The ammonia tunnel in GPATase discriminates against ammonium ion; Escherichia coli [Wang 2009]
- no GPRAT activity detectable in cell extracts of recombinant AtGPRAT1 expressing Escherichia coli; Arabidopsis thaliana [Walsh 2007]
- L-glutamine + 5-phospho-alpha-D-ribose 1-diphosphate + H2O -> 5-phospho-beta-D-ribosylamine + diphosphate + L-glutamate (40 mM glutamine, 5 mM PRPP, 10 mM dithiothreitol; product: glutamate dehydrogenase-coupled assay, glutamate-dependent reduction of 1.36 mM 3-acetylpyridine dinucleotide measurable as increase of absorbance at 363 nm); Arabidopsis thaliana [Walsh 2007]
- L-glutamine + 5-phospho-alpha-D-ribose 1-diphosphate + H2O -> 5-phospho-beta-D-ribosylamine + L-glutamate + diphosphate; Rattus norvegicus, Columba livia, Escherichia coli, Bacillus subtilis, Homo sapiens, Cricetulus griseus, Mus musculus, Gallus gallus, Schizosaccharomyces pombe, Bos taurus [Caskey 1964, Messenger 1979, Wong 1981, Wong 1979, Tsuda 1979, Wood 1973, Bernlohr 1981, Holmes 1981, Zalkin 1983, Itoh 1976, Holmes 1973, Onate 1989, Nagy 1974, Itoh 1979, Kian 1999]
- L-glutamine + 5-phospho-alpha-D-ribose 1-diphosphate + H2O -> 5-phospho-beta-D-ribosylamine + L-glutamate + diphosphate (glutamine binding site distinct from NH3-site); Homo sapiens [Holmes 1981]
- L-glutamine + 5-phospho-alpha-D-ribose 1-diphosphate + H2O -> 5-phospho-beta-D-ribosylamine + L-glutamate + diphosphate (no activity with carbamoyl phosphate); Homo sapiens [King 1978]
- L-glutamine + 5-phospho-alpha-D-ribose 1-diphosphate + H2O -> 5-phospho-beta-D-ribosylamine + L-glutamate + diphosphate (reaction at 33% the rate of amminotransferase activity); Homo sapiens [King 1978]
- L-glutamine + 5-phospho-alpha-D-ribose 1-diphosphate + H2O -> 5-phospho-beta-D-ribosylamine + L-glutamate + diphosphate (reaction at 50% the rate of aminotransferase activity); Glycine max [Reynoldds 1984]
- L-glutamine + 5-phospho-alpha-D-ribose 1-diphosphate + H2O -> 5-phospho-beta-D-ribosylamine + L-glutamate + diphosphate (reaction at 70% the rate of aminotransferase activity); Bacillus subtilis [Zalkin 1983]
- L-glutamine + 5-phospho-alpha-D-ribose 1-diphosphate + H2O <=> 5-phospho-beta-D-ribosylamine + diphosphate + L-glutamate; Aquifex aeolicus [Bera 2000]
- L-glutamine + 5-phospho-alpha-D-ribose 1-diphosphate + H2O => 5-phospho-beta-D-ribosylamine + L-glutamate + diphosphate; Columba livia, Artemia sp. [Hartman 1958, Liras 1990]
- L-glutamine + H2O -> L-glutamate + NH3; Escherichia coli [Kim 1995, Kim 1996]
- L-glutamine + H2O -> L-glutamate + NH3 (enzyme exhibits glutaminase activity in the absence of other substrates or effectors); Escherichia coli [Messenger 1979]
- NH3 + 5-phospho-alpha-D-ribose 1-diphosphate + H2O -> 5-phospho-beta-D-ribosylamine + diphosphate; Cricetulus griseus, Bacillus subtilis, Mus musculus, Escherichia coli, Columba livia, Gallus gallus [Holmes 1981, Zalkin 1983]
- NH3 + 5-phospho-alpha-D-ribose 1-diphosphate + H2O -> 5-phospho-beta-D-ribosylamine + diphosphate (2.8fold higher aminotransferase activity compared to amidotransferase activity); Escherichia coli [Messenger 1979]
- NH3 + 5-phospho-alpha-D-ribose 1-diphosphate + H2O -> 5-phospho-beta-D-ribosylamine + diphosphate (2fold higher aminotransferase activity compared to amidotransferase activity); Glycine max [Reynoldds 1984]
- NH3 + 5-phospho-alpha-D-ribose 1-diphosphate + H2O -> 5-phospho-beta-D-ribosylamine + diphosphate (3fold higher aminotransferase activity compared to amidotransferase activity); Homo sapiens [King 1978]
- NH3 + 5-phospho-alpha-D-ribose 1-diphosphate + H2O -> 5-phospho-beta-D-ribosylamine + diphosphate (NH3-binding site is distinct from glutamine-site); Homo sapiens [Holmes 1981]
- NH3 + 5-phospho-alpha-D-ribose 1-diphosphate + H2O -> 5-phospho-beta-D-ribosylamine + diphosphate (lower aminotransferase activity compared to amidotransferase activity); Artemia sp. [Liras 1990]
- NH3 + 5-phospho-alpha-D-ribose 1-diphosphate + H2O -> 5-phospho-beta-D-ribosylamine + diphosphate (no activity with NH4+); Bacillus subtilis, Escherichia coli [Zalkin 1983]
- phosphoribosylanthranilate -> indoleglycerol phosphate + CO2 + H2O (5 ยตM PurF mutant I198V or variant 1-04, in presence of 0.5 mM beta-mercaptoethanol, pH 8.6, 23 ยฐC, 16 h; product: Amadori rearrangement of aminoaldose (phosphoribosylanthranilate) to aminoketose (indoleglycerol phosphate)); Escherichia coli K-12 [Patrick 2008]

Cofactors:
- [4Fe-4S]-center; Arabidopsis thaliana [Cao 2020]

Metals and ions:
- 4Fe-4S-cluster; Bacillus subtilis, Cricetulus griseus, Mus musculus, Homo sapiens [Wong 1981, Bernlohr 1981, Holmes 1981]
- S2- is oxidized by O2 to a mixture of sulfur oxides bound as thiocysteine and yet unidentified products; Bacillus subtilis [Bernlohr 1981]
- low temperature magnetic circular dichroism, electron paramagnetic resonance and resonance Raman spectroscopy; Bacillus subtilis [Onate 1989]
- non-heme iron is not present in significant amounts; Escherichia coli [Messenger 1979, Zalkin 1983]
- not activated by Ba2+, Cd2+, Cu2+, Fe2+, Hg2+, Ni2+, Zn2+; Homo sapiens [Holmes 1973]
- not activated by iron or sulfide; Escherichia coli [Messenger 1979]
- probably diamagnetic; Bacillus subtilis [Zalkin 1983]
- prototype for a metal-free amidophosphoribosyltransferase; Escherichia coli [Muchmore 1998]
- sulfur required, iron-sulfur protein; Bacillus subtilis [Wong 1981]
- Ca2+ (activation, approx. 15% as effective as Mg2+ or Mn2+); Homo sapiens [Holmes 1973]
- Co2+ (activation, approx. 40% as effective as Mg2+ or Mn2+); Homo sapiens [Holmes 1973]
- Fe; Columba livia, Bacillus subtilis [Holmes 1981, Muchmore 1998]
- Fe (enzyme contains a [4Fe-4S] cluster); Bacillus subtilis, Cricetulus griseus, Mus musculus, Homo sapiens [Wong 1981, Bernlohr 1981, Holmes 1981]
- Fe (enzyme contains a diamagnetic [4Fe-4S] cluster essential for activity); Bacillus subtilis [Zalkin 1983]
- Fe (iron is oxidized by O2 to enzyme-bound Fe3+); Bacillus subtilis [Bernlohr 1981]
- Fe (iron-sulfur center can be removed with 1,10-phenanthroline, resulting apoprotein is devoid of amino- and amidotransferase activity); Bacillus subtilis [Wong 1981]
- Fe (loss of activity after oxidation of the iron-sulfur center); Mus musculus [Holmes 1981]
- Fe (low temperature magnetic circular dichroism, electron paramagnetic resonance and resonance Raman spectroscopy of oxidized and reduced [4Fe-4S] cluster, native enzyme contains an [4Fe-4S]2+ cluster); Bacillus subtilis [Onate 1989]
- Fe (required, iron-sulfur protein); Bacillus subtilis [Wong 1981]
- Mg2+; Escherichia coli [Messenger 1979]
- Mg2+ (5 mM used in assay conditions); Arabidopsis thaliana [Cao 2020]
- Mg2+ (5-phospho-alpha-D-ribose 1-diphosphate-Mg3- is the reactive molecular species); Glycine max [Reynoldds 1984]
- Mg2+ (Km-value: 0.65 mM, inhibition above 10 mM); Homo sapiens [Holmes 1973]
- Mg2+ (maximal activation at concentrations 2.5-5 times higher than that of the corresponding 5-phospho-alpha-D-ribose 1-diphosphate concentration); Homo sapiens [Wood 1973]
- Mg2+ (required); Columba livia, Homo sapiens, Glycine max [Hartman 1958, Wood 1973, Holmes 1973, Reynoldds 1984]
- Mn2+ (required, equally effective as Mg2+); Homo sapiens [Holmes 1973]

Activators (+):
- complex allosteric enzyme whose activity is regulated by a series of conformational changes induced by a number of ligands; Columba livia [Itoh 1976]
- Mg-phosphoribosyldiphosphate; Homo sapiens [Wood 1973]
- Mg-phosphoribosyldiphosphate (no glutamine-binding site in the absence of Mg-phosphoribosyldiphosphate); Escherichia coli [Messenger 1979]
- Mg-phosphoribosyldiphosphate (requirement, phosphoribosyldiphosphate-Mg3- is the reactive molecular species of phosphoribosyldiphosphate, Km-value: 0.62 mM); Glycine max [Reynoldds 1984]
- phosphoribosyl-5-phosphate (3-4fold activation of glutaminase activity in the presence of phosphate or diphosphate); Escherichia coli [Messenger 1979]

Inhibitors (-):
- minimal inhibition by inosine monophosphate (IMP) and guanosine monophosphate (GMP); Arabidopsis thaliana [Walsh 2007]
- not inhibited by ribose 5-phosphate, purine ribonucleosides or bases, 2'- or 3'-phosphate or deoxyribose phosphate analogues or by pyrimidine ribonucleotides; Columba livia [Caskey 1964]
- synergistic inhibition by AMP and GMP, binding of GMP to an allosteric i.e. A site and AMP to a proximal catalytic i. e. C site are necessary for synergistic inhibition; Escherichia coli [Zhou 1994]
- synergistic inhibition of glutaminase activity by AMP plus GMP and N3-AMP plus GMP; Escherichia coli [Zhou 1993]
- 1-alpha-diphosphoryl-2-alpha,3-alpha-dihydroxy-4-beta-cyclopentane-methanol-5-phosphate (competitive vs. 5-phospho-alpha-D-ribose 1-diphosphate in wild-type and P410W mutant, competition for the amidotransferase C site); Escherichia coli [Kim 1995]
- 2,4-diamino-6-(3,4,5-trimethoxyanilino)-methylpyrido[3,2-d]pyrimidine (PY873); Homo sapiens [Batool 2013]
- 2,4-diamino-6-(3,4,5-trimethoxybenzyl)-5,6,7,8-tetrahydro-quinazoline (PY899); Homo sapiens [Batool 2013]
- 2-amino-4-oxo-5-chloropentanoate (approx. 80% inactivation of NH3-dependent activity after 30 min); Escherichia coli [Messenger 1979]
- 5',5'-P1,P4-diguanosine tetraphosphate (IC50: 0.4 mM, 2 mM, approx. 80% inhibition); Artemia sp. [Liras 1990]
- 5'-p-fluorosulfonylbenzoyladenosine (inactivation follows pseudo-first order kinetic, AMP, GMP and 5-phospho-alpha-D-ribose 1-diphosphate protect); Escherichia coli [Zhou 1993]
- 5-((4-carboxy-4-(4-(((2,4-diaminopyrido[3,2-d]pyrimidine-6-yl)methyl)amino)benzamido)butyl)carbamoyl)isophthalic acid; Homo sapiens [Batool 2013]
- 6-diazo-5-oxo-L-norleucine; Arabidopsis thaliana [Cao 2020]
- 6-diazo-5-oxo-L-norleucine (approx. 98% inactivation of amidotransferase activity after 30 min); Escherichia coli [Messenger 1979]
- 6-diazo-5-oxo-L-norleucine (competitive vs. glutamine, inactivation half-life: 11 min); Homo sapiens [King 1978]
- 6-iodopurine (5 mM, 39% inhibition); Homo sapiens [Holmes 1973]
- 6-mercaptopurine ribonucleotide (5 mM, 64% inhibition); Homo sapiens [Holmes 1973]
- acivicin; Arabidopsis thaliana [Cao 2020]
- adenine nucleotide (maximal inhibition by combination of adenine nucleotides (in total 10 mM), inhibitory effect of single nucleotides (5 mM) increases in the order AMP, ATP, ADP); Arabidopsis thaliana [Walsh 2007]
- ADP; Columba livia, Escherichia coli [Caskey 1964, Messenger 1979]
- ADP (1 mM, approx. 95% inhibition); Artemia sp. [Liras 1990]
- ADP (4.1 mM, 50% inhibition); Aquifex aeolicus [Bera 2000]
- ADP (5 mM, 40% inhibition); Homo sapiens [Holmes 1973]
- ADP 50% inhibition of wild-type, S283A, K305Q, R307Q and S347A mutant enzyme at 4.7 mM, 24 mM, 31 mM, 28 mM and 8.1 mM respectively; Bacillus subtilis [Chen 1997]
- allopurinol ribonucleotide (5 mM, 68% inhibition); Homo sapiens [Holmes 1973]
- AMP; Columba livia, Rattus norvegicus, Homo sapiens [Caskey 1964, Batool 2013]
- AMP (1 mM, approx. 40% inhibition); Artemia sp. [Liras 1990]
- AMP (1.8 mM, 50% inhibition); Homo sapiens [Wood 1973]
- AMP (2.7 mM and 1.2 mM, 50% inhibition of stable and unstable enzyme preparation respectively); Schizosaccharomyces pombe [Nagy 1974]
- AMP (4.7 mM, 50% inhibition); Escherichia coli [Zhou 1993]
- AMP (5 mM, 50% inhibition); Gallus gallus [Itoh 1979]
- AMP (5 mM, 76% inhibition, noncompetive vs. glutamine); Homo sapiens [Holmes 1973]
- AMP (5 mM, 79% and 24% inhibition of aminotransferase and amidotransferase activity at 1 mM 5-phospho-alpha-D-ribose 1-diphosphate); Homo sapiens [King 1978]
- AMP (6.12 mM, 50% inhibition); Aquifex aeolicus [Bera 2000]
- AMP (approx. 10 mM, complete inhibition, sigmoidal inhibition curve, competitive vs. 5-phospho-alpha-D-ribose 1-diphosphate, GMP and AMP together have a synergistic effect on inhibition); Escherichia coli [Messenger 1979]
- AMP (competitive vs. 5-phospho-alpha-D-ribose 1-diphosphate); Glycine max [Reynoldds 1984]
- AMP (competitive vs. 5-phospho-alpha-D-ribose 1-diphosphate, noncompetitive vs. glutamine); Mus musculus [Schoettle 1997]
- AMP (no inhibition in the presence of 5-phospho-alpha-D-ribose 1-diphosphate at high concentrations); Rattus norvegicus [Tsuda 1979]
- AMP 50% inhibition of wild-type, S283A, K305Q, R307Q and S347A mutant enzyme at 0.9 mM, 6.1 mM, 2.5 mM, 2.6 mM and 1.5 mM respectively; Bacillus subtilis [Chen 1997]
- ATP; Columba livia [Caskey 1964]
- ATP (10 mM, 10% residual activity); Eremothecium gossypii [Jimenez 2005]
- ATP (5 mM, 21% inhibition); Homo sapiens [Holmes 1973]
- azaserine; Arabidopsis thaliana [Cao 2020]
- azaserine (competitive vs. glutamine, inactivation half-life: 12 min); Homo sapiens [King 1978]
- cAMP (competitive inhibitor); Homo sapiens [Batool 2013]
- cGMP (competitive inhibitor); Homo sapiens [Batool 2013]
- CMP (5 mM, 22% inhibition); Homo sapiens [Holmes 1973]
- DAS734 (i.e. [5-(4-chlorophenyl)-1-isopropyl-1H-[1,2,4]triazol-3-yl]-acetic acid, direct and specific inhibition, competitive inhibitor for the substrate 5-phospho-alpha-D-ribose 1-diphosphate); Arabidopsis thaliana [Cao 2020]
- DAS734 (phenyltriazole acetic acid herbicide, [5-(4-chlorophenyl)-1-isopropyl-1H-[1,2,4]triazol-3-yl]-acetic acid, inhibits Arabidopsis root growth by 50% at 200 nM, phytotoxicity can be alleviated by addition of adenine, no inhibitory effect on Escherichia coli; phenyltriazole acetic acid herbicide, [5-(4-chlorophenyl)-1-isopropyl-1H-[1,2,4]triazol-3-yl]-acetic acid, non-competitive with respect to L-glutamine with slow, tight-binding behavior, inhibits Arabidopsis root growth by 50% at 200 nM, phytotoxicity can be alleviated by addition of adenine, no inhibitory effect on Escherichia coli); Arabidopsis thaliana [Walsh 2007]
- dCMP (5 mM, 26% inhibition); Homo sapiens [Holmes 1973]
- diphosphate (uncompetitive vs. 5-phospho-alpha-D-ribose 1-diphosphate); Glycine max [Reynoldds 1984]
- GDP; Columba livia, Escherichia coli [Caskey 1964, Messenger 1979]
- GDP (1 mM, approx. 75% inhibition); Artemia sp. [Liras 1990]
- GDP (5 mM, 40% inhibition); Homo sapiens [Holmes 1973]
- GDP (8.5 mM, 50% inhibition); Aquifex aeolicus [Bera 2000]
- glutamate (competitive vs. glutamate); Glycine max [Reynoldds 1984]
- GMP; Columba livia, Rattus norvegicus, Glycine max [Caskey 1964, Reynoldds 1984]
- GMP (0.44 mM and 0.25 mM, 50% inhibition of stable and unstable enzyme preparation respectively); Schizosaccharomyces pombe [Nagy 1974]
- GMP (0.5 mM; 5 mM, 56% and 12% inhibition of aminotransferase and amidotransferase activity at 1 mM 5-phospho-alpha-D-ribose 1-diphosphate); Homo sapiens [King 1978]
- GMP (0.5 mM; 5 mM, 70% inhibition); Homo sapiens [Holmes 1973]
- GMP (0.5 mM; 50% inhibition); Homo sapiens [Wood 1973]
- GMP (1 mM, approx. 60% inhibition); Artemia sp. [Liras 1990]
- GMP (1.2-1.4 mM, 50% inhibition); Escherichia coli [Zhou 1993]
- GMP (2 mM, 50% inhibition); Gallus gallus [Itoh 1979]
- GMP (IC50: 7.9 mM); Aquifex aeolicus [Bera 2000]
- GMP (approx. 2.5 mM, complete inhibition, highly sigmoidal inhibition curve, competitive vs. 5-phospho-alpha-D-ribose 1-diphosphate, GMP and AMP together have an synergistic effect on inhibition); Escherichia coli [Messenger 1979]
- GMP (no inhibition in the presence of 5-phospho-alpha-D-ribose 1-diphosphate at high concentrations); Rattus norvegicus [Tsuda 1979]
- GMP 50% inhibition of wild-type, S283A, K305Q, R307Q and S347A mutant enzyme at 9.4 mM, 6.6 mM, 50 mM, 50 mM and 145 mM respectively; Bacillus subtilis [Chen 1997]
- GTP (10 mM, 10% residual activity); Eremothecium gossypii [Jimenez 2005]
- GTP (5 mM, 13% inhibition); Homo sapiens [Holmes 1973]
- GTP (5 mM, 79% inhibition); Escherichia coli [Messenger 1979]
- IDP (5 mM, 29% inhibition); Homo sapiens [Holmes 1973]
- IMP; Columba livia, Glycine max [Caskey 1964, Reynoldds 1984]
- IMP (5 mM, 41% inhibition); Homo sapiens [Holmes 1973]
- IMP (5 mM, 86% inhibition); Escherichia coli [Messenger 1979]
- IMP 50% inhibition of wild-type and S347A mutant enzyme at 26 mM and 41 mM respectively; Bacillus subtilis [Chen 1997]
- iodoacetamide (approx. 60% inactivation of amidotransferase activity after 30 min, very weak inactivation of NH3-dependent activity); Escherichia coli [Messenger 1979]
- lomexterol; Homo sapiens [Bibi 2019]
- methotrexate; Homo sapiens [Bibi 2019]
- methyl-dCMP (5 mM, 47% inhibition); Homo sapiens [Holmes 1973]
- N3-AMP (1.2-1.4 mM, 50% inhibition, AMP and GMP protect); Escherichia coli [Zhou 1993]
- NH3 (inhibition of amidotransferase activity); Homo sapiens [King 1978]
- NH4+ (competitive vs. glutamine); Glycine max [Reynoldds 1984]
- OMP (5 mM, 25% inhibition); Homo sapiens [Holmes 1973]
- p-mercuribenzoate (0.001 mM, complete inhibition); Escherichia coli [Messenger 1979]
- phosphate (20 mM, 50% inhibition); Gallus gallus [Itoh 1979]
- phosphate (competitive vs. 5-phospho-alpha-D-ribose 1-diphosphate); Homo sapiens [Holmes 1973]
- pipretixin; Homo sapiens [Bibi 2019]
- piritrexim (noncompetitive vs. 5-phospho-alpha-D-ribose 1-diphosphate, binds with positive cooperativity at 2 allosteric sites of an inactive dimer); Mus musculus [Schoettle 1997]
- purine nucleotide (allosteric feedback inhibition by end products of the purine biosynthesis pathway, act on the PRPP domain); Arabidopsis thaliana [Walsh 2007]
- strong synergistic inhibition with ADP and GMP; Bacillus subtilis [Chen 1997]
- TMP (5 mM, 42% inhibition); Homo sapiens [Holmes 1973]
- TTP (5 mM, 12% inhibition); Homo sapiens [Holmes 1973]
- UDP (5 mM, 19% inhibition); Homo sapiens [Holmes 1973]
- UMP (5 mM, 25% inhibition); Homo sapiens [Holmes 1973]
- UTP (5 mM, 16% inhibition); Homo sapiens [Holmes 1973]
- XDP (5 mM, 27% inhibition); Homo sapiens [Holmes 1973]
- XMP (5 mM, 41% inhibition); Homo sapiens [Holmes 1973]
- XMP (51% inhibition; 5 mM); Escherichia coli [Messenger 1979]
- XMP (competitive vs. 5-phospho-alpha-D-ribose 1-diphosphate); Glycine max [Reynoldds 1984]
- XTP (5 mM, 44% inhibition); Homo sapiens [Holmes 1973]

References:
[Caskey 1964] Caskey, C.T.; Ashton, D.M.; Wyngaarden, J.B. The enzymology of feedback inhibition of glutamine phosphoribosylpyrophosphate amidotransferase by purine ribonucleotides (1964), J. Biol. Chem., 239, 2570-2579.
[Hartman 1958] Hartman, S.C.; Buchanan, J.M. Biosynthesis of purines. XXI. 5-phosphoribosylpyrophosphate amidotransferase (1958), J. Biol. Chem., 233, 451-455.
[Messenger 1979] Messenger, L.J.; Zalkin, H. Glutamine phosphoribosylpyrophosphate amidotransferase from Escherichia coli. Purification and properties (1979), J. Biol. Chem., 254, 3382-3392.
[Wong 1981] Wong, J.Y.; Bernlohr, D.A.; Turnbough, C.L.; Switzer, R.L. Purification and properties of glutamine phosphoribosylpyrophosphate amidotransferase from Bacillus subtilis (1981), Biochemistry, 20, 5669-5674.
[Wong 1979] Wong, J.Y.; Switzer, R.L. Affinity chromatography of Bacillus subtilis glutamine phosphoribosylpyrophosphate amidotransferase (1979), Arch. Biochem. Biophys., 196, 134-137.
[Liras 1990] Liras, A.; Argomaniz, L.; Llorente, P. Presence, preliminary properties and partial purification of 5-phosphoribosylpyrophosphate amidotransferase from Artemia sp (1990), Biochim. Biophys. Acta, 1033, 114-117.
[Tsuda 1979] Tsuda, M.; Katunuma, N.; Weber, G. Rat liver glutamine 5-phosphoribosyl-1-pyrophosphate amidotransferase [EC 2.4.2.14]. Purification and properties (1979), J. Biochem., 85, 1347-1354.
[Wood 1973] Wood, A.W.; Seegmiller, J.E. Properties of 5-phosphoribosyl-1-pyrophosphate amidotransferase from human lymphoblasts (1973), J. Biol. Chem., 248, 138-143.
[Bernlohr 1981] Bernlohr, D.A.; Switzer, R.L. Reaction of Bacillus subtilis glutamine phosphoribosylpyrophosphate amidotransferase with oxygen: chemistry and regulation by ligands (1981), Biochemistry, 20, 5675-5681.
[Holmes 1981] Holmes, E.W. Kinetic, physical, and regulatory properties of amidophosphoribosyltransferase (1981), Adv. Enzyme Regul., 19, 215-231.
[Zalkin 1983] Zalkin, H. Structure, function, and regulation of amidophosphoribosyltransferase from prokaryotes (1983), Adv. Enzyme Regul., 21, 225-237.
[Itoh 1976] Itoh, R.; Holmes, E.W.; Wyngaarden, J.B. Pigeon liver amidophosphoribosyltransferase. Ligand-induced alterations in molecular and kinetic properties (1976), J. Biol. Chem., 251, 2234-2240.
[Holmes 1973] Holmes, E.W.; McDonald, J.A.; McCord, J.M.; Wyngaarden, J.B.; Kelley, W.N. Human glutamine phosphoribosylpyrophosphate amidotransferase. Kinetic and regulatory properties (1973), J. Biol. Chem., 248, 144-150.
[King 1978] King, G.L.; Boounous, C.G.; Holmes, E.W. Human placental amidophosphoribosyltransferase. Comparison of the kinetics of glutamine and ammonia utilization (1978), J. Biol. Chem., 253, 3933-3938.
[Onate 1989] Onate, Y.A.; Vollmer, S.J.; Switzer, R.L.; Johnson, M.K. Spectroscopic characterization of the iron-sulfur cluster in Bacillus subtilis glutamine phosphoribosylpyrophosphate amidotransferase (1989), J. Biol. Chem., 264, 18386-18391.
[Reynoldds 1984] Reynoldds, P.H.S.; Blevins, D.G.; Randall, D.D. 5-Phosphoribosylpyrophosphate amidotransferase from soybean root nodules: kinetic and regulatory properties (1984), Arch. Biochem. Biophys., 229, 623-631.
[Nagy 1974] Nagy, M.; Reichert, U.; Ribet, A.M. Regulation of purine metabolism in Schizosaccharomyces pombe. IV. Variations in the stability and kinetic parameters of amidophosphoribosyltransferase depending on growth phase and growth conditions (1974), Biochim. Biophys. Acta, 370, 85-95.
[Itoh 1979] Itoh, R.; Gorai, I.; Usami, C.; Tsushima, K. Chicken liver amidophosphoribosyltransferase. Ligand-induced alterations in molecular properties (1979), Biochim. Biophys. Acta, 581, 142-152.
[Zhou 1993] Zhou, G.; Charbonneau, H.; Colman, R.F.; Zalkin, H. Identification of sites for feedback regulation of glutamine 5-phosphoribosylpyrophosphate amidotransferase by nucleotides and relationship to residues important for catalysis (1993), J. Biol. Chem., 268, 10471-10481.
[Taha 1993] Taha, T.S.; Deits, T.L. Detection of glycinamide ribonucleotide by HPLC with pulsed amperometry: application to the assay for glutamine: 5-phosphoribosyl-1-pyrophosphate amidotransferase (EC 2.4.2.14) (1993), Anal. Biochem., 213, 323-328.
[Zhou 1994] Zhou, G.; Smith, J.L.; Zalkin, H. Binding of purine nucleotides to two regulatory sites results in synergistic feedback inhibition of glutamine 5-phosphoribosylpyrophosphate amidotransferase (1994), J. Biol. Chem., 269, 6784-6789.
[Kim 1995] Kim, J.H.; Wolle, D.; Haridas, K.; Parry, R.J.; Smith, J.L.; Zalkin, H. A stable carbocyclic analog of 5-phosphoribosyl-1-pyrophosphate to probe the mechanism of catalysis and regulation of glutamine phosphoribosylpyrophosphate amidotransferase (1995), J. Biol. Chem., 270, 17394-17399.
[Kim 1996] Kim, J.H.; Krahn, J.M.; Tomchick, D.R.; Smith, J.L.; Zalkin, H. Structure and function of the glutamine phosphoribosylpyrophosphate amidotransferase glutamine site and communication with the phosphoribosylpyrophosphate site (1996), J. Biol. Chem., 271, 15549-15557.
[Schoettle 1997] Schoettle, S.L.; Crisp, L.B.; Szabados, E.; Christopherson, R.I. Mechanisms of inhibition of amido phosphoribosyltransferase from mouse L1210 leukemia cells (1997), Biochemistry, 36, 6377-6383.
[Chen 1997] Chen, S.; Tomchick, D.R.; Wolle, D.; Hu, P.; Smith, J.L.; Switzer, R.L.; Zalkin, H. Mechanism of the synergistic end-product regulation of Bacillus subtilis glutamine phosphoribosylpyrophosphate amidotransferase by nucleotides (1997), Biochemistry, 36, 10718-10726.
[Muchmore 1998] Muchmore, C.R.; Krahn, J.M.; Kim, J.H.; Zalkin, H.; Smith, J.L. Crystal structure of glutamine phosphoribosylpyrophosphate amidotransferase from Escherichia coli (1998), Protein Sci., 7, 39-51.
[Kian 1999] Kian, I.A.; Etingof, R.N. Purine biosynthesis de novo in bovine retina: purification and characterization of amidophosphoribosyl transferase and phosphoribosyl pyrophosphate synthetase (1999), Biochemistry, 64, 648-651.
[Bera 2000] Bera, A.K.; Chen, S.; Smith, J.L.; Zalkin, H. Temperature-dependent function of the glutamine phosphoribosylpyrophosphate amidotransferase ammonia channel and coupling with glycinamide ribonucleotide synthetase in a hyperthermophile (2000), J. Bacteriol., 182, 3734-3739.
[Yamaoka 2001] Yamaoka, T.; Yano, M.; Kondo, M.; Sasaki, H.; Hino, S.; Katashima, R.; Moritani, M.; Itakura, M. Feedback inhibition of amidophosphoribosyltransferase regulates the rate of cell growth via purine nucleotide, DNA, and protein syntheses (2001), J. Biol. Chem., 276, 21285-21291.
[Jimenez 2005] Jimenez, A.; Santos, M.A.; Pompejus, M.; Revuelta, J.L. Metabolic engineering of the purine pathway for riboflavin production in Ashbya gossypii (2005), Appl. Environ. Microbiol., 71, 5743-5751.
[Browne 2006] Browne, B.A.; Ramos, A.I.; Downs, D.M. PurF-independent phosphoribosyl amine formation in yjgF mutants of Salmonella enterica utilizes the tryptophan biosynthetic enzyme complex anthranilate synthase-phosphoribosyltransferase (2006), J. Bacteriol., 188, 6786-6792.
[Koenigsknecht 2007] Koenigsknecht, M.J.; Ramos, I.; Downs, D.M. Glutamine phosphoribosylpyrophosphate amidotransferase-independent phosphoribosyl amine synthesis from ribose 5-phosphate and glutamine or asparagine (2007), J. Biol. Chem., 282, 28379-28384.
[Patrick 2008] Patrick, W.M.; Matsumura, I. A study in molecular contingency: glutamine phosphoribosylpyrophosphate amidotransferase is a promiscuous and evolvable phosphoribosylanthranilate isomerase (2008), J. Mol. Biol., 377, 323-336.
[Walsh 2007] Walsh, T.A.; Bauer, T.; Neal, R.; Merlo, A.O.; Schmitzer, P.R.; Hicks, G.R.; Honma, M.; Matsumura, W.; Wolff, K.; Davies, J.P. Chemical genetic identification of glutamine phosphoribosylpyrophosphate amidotransferase as the target for a novel bleaching herbicide in Arabidopsis (2007), Plant Physiol., 144, 1292-1304.
[Wang 2009] Wang, X.S.; Roitberg, A.E.; Richards, N.G. Computational studies of ammonia channel function in glutamine 5-phosphoribosylpyrophosphate amidotransferase (2009), Biochemistry, 48, 12272-12282.
[Qin 2011] Qin, L.; Gong, X.; Xie, J.; Jiang, D.; Cheng, J.; Li, G.; Huang, J.; Fu, Y. Phosphoribosylamidotransferase, the first enzyme for purine de novo synthesis, is required for conidiation in the sclerotial mycoparasite Coniothyrium minitans (2011), Fungal Genet. Biol., 48, 956-965.
[Batool 2013] Batool, S.; Nawaz, M.S.; Kamal, M.A. In silico analysis of the amido phosphoribosyltransferase inhibition by PY873, PY899 and a derivative of isophthalic acid (2013), Invest. New Drugs, 31, 1355-1363.
[Goswami 2015] Goswami, M.; Chen, G.; Chakravarthi, B.; Pathi, S.; Anand, S.; Carskadon, S.; Giordano, T.; Chinnaiyan, A.; Thomas, D.; Palanisamy, N.; Beer, D.; Varambally, S. Role and regulation of coordinately expressed de novo purine biosynthetic enzymes PPAT and PAICS in lung cancer (2015), Oncotarget, 6, 23445-23461.
[Coleto 2016] Coleto, I.; Trenas, A.T.; Erban, A.; Kopka, J.; Alamillo, M.P. Functional specialization of one copy of glutamine phosphoribosyl pyrophosphate amidotransferase in ureide production from symbiotically fixed nitrogen in Phaseolus vulgaris (2016), Plant Cell Environ., 39, 1767-1779.
[Bibi 2019] Bibi, N.; Parveen, Z.; Nawaz, M.S.; Kamal, M.A. In silico structure modeling and molecular docking analysis of phosphoribosyl pyrophosphate amidotransferase (PPAT) with antifolate inhibitors (2019), Curr. Cancer Drug Targets, 19, 408-416 .
[Cao 2020] Cao, X.; Du, B.; Han, F.; Zhou, Y.; Ren, J.; Wang, W.; Chen, Z.; Zhang, Y. Crystal structure of the chloroplastic glutamine phosphoribosylpyrophosphate amidotransferase GPRAT2 from Arabidopsis thaliana (2020), Front. Plant Sci., 11, 157 .